# MetR regulon

Organism: Silicibacter TM1040
Source: RegPrecise 3
Regulator type: Transcription factor
Regulation mode: repressor (activator)
Size: 4 genes in 3 operons
Method: comparative genomics reconstruction; positions are relative to the first gene's start codon

Regulated operons:
Operon metR
  Site: GTGAATCAAATTCAT at -48 (score 4.9)
  metR (TM1040_1699): Homocysteine-responsive transcriptional regulator of methionine metabolism, LysR family
Operon metH2-metH
  Site: GTGAGGCAAGCTCAT at -91 (score 4.6)
  metH2 (TM1040_3617): Methionine synthase I (cobalamin-dependent), methyltransferase domain
  metH (TM1040_3618): 5-methyltetrahydrofolate--homocysteine methyltransferase (EC 2.1.1.13)
Operon metF
  Site: ATGAATTTGATTCAC at -124 (score 4.9)
  metF (TM1040_1700): 5,10-methylenetetrahydrofolate reductase (EC 1.5.1.20)

Biological process: Methionine biosynthesis
Effector: Homocysteine
Regulator family: LysR
Regulator locus tag: TM1040_1699
Regulog: MetR - Rhodobacterales
